HCV Core to ERK signaling pathway
KEGG network element N00519, Homo sapiens
Type: Pathogen

Definition:
Core -> MEK

Steps:
(1) Core activates MEK (MAP2K1, MAP2K2).

Perturbants:
* K22271 (Core)  Core; HCV core protein

Genes:
* MAP2K1; mitogen-activated protein kinase kinase 1 (GeneID 5604)
* MAP2K2; mitogen-activated protein kinase kinase 2 (GeneID 5605)

Network maps:
* Hepatocellular carcinoma (nt06263)
* Hepatitis C virus (HCV) (nt06163)

Pathways:
* Hepatitis C (hsa05160)

Diseases:
* Hepatocellular carcinoma (H00048)

References:
* Panteva M et al. Hepatitis viruses and the MAPK pathway: is this a survival strategy? Virus Res 92:131-40 (2003) doi:10.1016/S0168-1702(02)00356-8
* Giambartolomei S et al. Sustained activation of the Raf/MEK/Erk pathway in response to EGF in stable cell lines expressing the Hepatitis C Virus (HCV) core protein. Oncogene 20:2606-10 (2001) doi:10.1038/sj.onc.1204372
